One subsystem of iRM23NL: Genome-scale metabolic model of Rothia mucilaginosa DSM20746 (BioModels MODEL2310240001), a genome-scale metabolic model of Rothia mucilaginosa ATCC 25296: 2 reactions and 2 genes.

1. Succinate-semialdehyde dehydrogenase (NAD), EC 1.2.1.16, 1.2.1.24
   H2O + NAD+ + Succinic semialdehyde → 2 H+ + NADH + Succinate  (cytosol)
   Genes: ROTMU0001_RS02370

2. Tyrosine transaminase, EC 2.6.1.1, 2.6.1.5, 2.6.1.57, 2.6.1.9
   2-Oxoglutarate + L-Tyrosine ⇌ 3-(4-Hydroxyphenyl)pyruvate + L-Glutamate  (cytosol)
   Genes: ROTMU0001_RS04385

Genes: ROTMU0001_RS02370, ROTMU0001_RS04385

Subsystem: Tyrosine metabolism